# poly(ribitol-phosphate) alpha-N-acetylglucosaminyltransferase
KEGG ortholog K22710
Symbol: tarM
EC: 2.4.1.70

[Reactions catalysed]
* G10558 + UDP-N-acetyl-D-glucosamine <=> G10560 + UDP (R06182)
* n UDP-N-acetyl-alpha-D-glucosamine + 4-O-(D-Ribitylphospho)n-di[(2R)-1-glycerophospho]-N-acetyl-beta-D-mannosaminyl-(1->4)-N-acetyl-alpha-D-glucosaminyl-diphospho-ditrans,octacis-undecaprenol <=> n UDP + 4-O-(2-N-Acetyl-alpha-D-glucosaminyl-D-ribitylphospho)n-di[(2R)-1-glycerophospho]-N-acetyl-beta-D-mannosaminyl-(1->4)-N-acetyl-alpha-D-glucosaminyl-diphospho-ditrans,octacis-undecaprenol (R12037)
* n UDP-N-acetyl-D-glucosamine + G13173 <=> n UDP + alpha-O-GlcNAcylated WTA (R12870)

[Pathways]
* Teichoic acid biosynthesis (map00552)

[Functional classification]
* KEGG Orthology (KO) > Brite Hierarchies > Protein families: metabolism > Glycosyltransferases
* Enzymes > 2. Transferases > 2.4  Glycosyltransferases > 2.4.1  Hexosyltransferases > 2.4.1.70  poly(ribitol-phosphate) alpha-N-acetylglucosaminyltransferase
* Glycosyltransferases > Polysaccharide > Bacterial polysaccharide (excluding LPS)

[Cross-references]
* RN: R06182 R12037 R12870
* COG: COG0438
* GO: 0047269
* CAZy: GT4

[References]
* Xia G et al. Glycosylation of wall teichoic acid in Staphylococcus aureus by TarM. J Biol Chem 285:13405-15 (2010) doi:10.1074/jbc.M109.096172
